iUMN146_1321: Lipopolysaccharide Biosynthesis / Recycling
Organism: Escherichia coli UM146
56 reactions and 43 genes.

1. Core oligosaccharide lipid A transport via ABC system (periplasm)
   ATP [cytosol] + Core oligosaccharide lipid A [cytosol] + H2O [cytosol] -> ADP [cytosol] + Core oligosaccharide lipid A [periplasm] + H+ [cytosol] + Phosphate [cytosol]
   Genes: UM146_12980

2. Lipid A core kinase (periplasm)
   Core oligosaccharide lipid A + Undecaprenyl diphosphate -> Core oligosaccharide lipid A diphosphate + Undecaprenyl phosphate  (periplasm)
   Genes: UM146_05920

3. Core oligosaccharide lipid A diphosphate transport via ABC system (periplasm to extracellular)
   ATP [cytosol] + Core oligosaccharide lipid A diphosphate [periplasm] + H2O [cytosol] -> ADP [cytosol] + Core oligosaccharide lipid A diphosphate [extracellular space] + H+ [cytosol] + Phosphate [cytosol]
   Genes: UM146_00380 and UM146_00375 and UM146_00385 and UM146_21565 and UM146_21570

4. Undecaprenyl phosphate transport (cytoplasm to periplasm)
   Undecaprenyl phosphate [periplasm] -> Undecaprenyl phosphate [cytosol]

5. Undecaprenyl phosphate-L-Ara4FN transferase
   Undecaprenyl phosphate + Uridine 5''-diphospho-{beta}-4-deoxy-4-formamido-L-arabinose -> Undecaprenyl phosphate-4-amino-4-formyl-L-arabinose + UDP  (cytosol)
   Genes: UM146_05530

6. Undecaprenyl phosphate-L-Ara4FN formylase
   H2O + Undecaprenyl phosphate-4-amino-4-formyl-L-arabinose -> Formate + Undecaprenyl phosphate-4-amino-4-deoxy-L-arabinose  (cytosol)
   Genes: UM146_05520

7. Transport (cytoplasm to periplasm)
   Undecaprenyl phosphate-4-amino-4-deoxy-L-arabinose [cytosol] -> Undecaprenyl phosphate-4-amino-4-deoxy-L-arabinose [periplasm]
   Genes: UM146_05510 and UM146_05505

8. 4-amino-4-deoxy-L-arabinotransferase (LPS lipid A modification, periplasmic face of membrane))
   Core oligosaccharide lipid A + Undecaprenyl phosphate-4-amino-4-deoxy-L-arabinose -> 4-Amino-4-deoxy-L-arabinose modified core oligosaccharide lipid A + Undecaprenyl phosphate  (periplasm)
   Genes: arnT [UM146_05515]

9. Arabinose modified core oligosaccharide lipid A transport via ABC system (periplasm to extracellular)
   4-Amino-4-deoxy-L-arabinose modified core oligosaccharide lipid A [periplasm] + ATP [cytosol] + H2O [cytosol] -> 4-Amino-4-deoxy-L-arabinose modified core oligosaccharide lipid A [extracellular space] + ADP [cytosol] + H+ [cytosol] + Phosphate [cytosol]
   Genes: UM146_00380 and UM146_00375 and UM146_00385 and UM146_21565 and UM146_21570

10. Core oligosaccharide lipid A transport via ABC system (periplasm to extracellular)
   ATP [cytosol] + Core oligosaccharide lipid A [periplasm] + H2O [cytosol] -> ADP [cytosol] + Core oligosaccharide lipid A [extracellular space] + H+ [cytosol] + Phosphate [cytosol]
   Genes: UM146_00380 and UM146_00375 and UM146_00385 and UM146_21565 and UM146_21570

11. Core oligosaccharide lipid A:hexadecanoate transferase (n-C16:0) (extracellular membrane)
   Core oligosaccharide lipid A + H+ + Hexadecanoate (n-C16:0) -> H2O + Hepta-acylated core oligosaccharide lipid A (E. coli)  (extracellular space)
   Genes: pagP [UM146_14400]

12. Enterobacterial common antigen (x4) core oligosaccharide lipid A transport via ABC system (periplasm to extracellular)
   ATP [cytosol] + (enterobacterial common antigen)x4 core oligosaccharide lipid A [periplasm] + H2O [cytosol] -> ADP [cytosol] + (enterobacterial common antigen)x4 core oligosaccharide lipid A [extracellular space] + H+ [cytosol] + Phosphate [cytosol]
   Genes: UM146_00380 and UM146_00375 and UM146_00385 and UM146_21565 and UM146_21570

13. Enterobacterial common antigen transferase (flippase, cytoplasm to periplasm)
   Undecaprenyl-diphospho N-acetylglucosamine-N-acetylmannosaminuronate-N-acetamido-4,6-dideoxy-D-galactose [cytosol] -> Undecaprenyl-diphospho N-acetylglucosamine-N-acetylmannosaminuronate-N-acetamido-4,6-dideoxy-D-galactose [periplasm]
   Genes: UM146_19100

14. Enterobacterial common antigen polymerase (periplasm)
   2 Undecaprenyl-diphospho N-acetylglucosamine-N-acetylmannosaminuronate-N-acetamido-4,6-dideoxy-D-galactose -> (enterobacterial common antigen)x2 undecaprenyl-diphosphate + H+ + Undecaprenyl diphosphate  (periplasm)
   Genes: UM146_19110 and UM146_19065

15. Enterobacterial common antigen polymerase (periplasm)
   (enterobacterial common antigen)x2 undecaprenyl-diphosphate + Undecaprenyl-diphospho N-acetylglucosamine-N-acetylmannosaminuronate-N-acetamido-4,6-dideoxy-D-galactose -> (enterobacterial common antigen)x3 undecaprenyl-diphosphate + H+ + Undecaprenyl diphosphate  (periplasm)
   Genes: UM146_19110 and UM146_19065

16. Enterobacterial common antigen polymerase (periplasm)
   (enterobacterial common antigen)x3 undecaprenyl-diphosphate + Undecaprenyl-diphospho N-acetylglucosamine-N-acetylmannosaminuronate-N-acetamido-4,6-dideoxy-D-galactose -> (enterobacterial common antigen)x4 undecaprenyl-diphosphate + H+ + Undecaprenyl diphosphate  (periplasm)
   Genes: UM146_19110 and UM146_19065

17. Glucosyltransferase I (LPS core synthesis)
   Inner core oligosaccharide lipid A (E coli) + UDPglucose -> Glucosyl-inner core oligosaccharide lipid A + H+ + UDP  (cytosol)
   Genes: UM146_18310

18. KDO(2)-lipid IV A transport via ABC system (periplasm to extracellular)
   ATP [cytosol] + H2O [cytosol] + KDO(2)-lipid IV(A) [periplasm] -> ADP [cytosol] + H+ [cytosol] + KDO(2)-lipid IV(A) [extracellular space] + Phosphate [cytosol]
   Genes: UM146_00380 and UM146_00375 and UM146_00385 and UM146_21565 and UM146_21570

19. 3-deoxy -D-manno-octulosonic -acid 8-phosphate synthase, EC 2.5.1.55
   D-Arabinose 5-phosphate + H2O + Phosphoenolpyruvate -> 3-Deoxy-D-manno-octulosonate 8-phosphate + Phosphate  (cytosol)
   Genes: UM146_10985

20. 3-deoxy-manno-octulosonate-8-phosphatase, EC 3.1.3.45
   H2O + 3-Deoxy-D-manno-octulosonate 8-phosphate -> 3-Deoxy-D-manno-2-octulosonate + Phosphate  (cytosol)
   Genes: UM146_00390

21. 3-deoxy-manno-octulosonate cytidylyltransferase, EC 2.7.7.38
   CTP + 3-Deoxy-D-manno-2-octulosonate -> CMP-3-deoxy-D-manno-octulosonate + Diphosphate  (cytosol)
   Genes: UM146_12960

22. 3-deoxy-D-manno-octulosonic acid transferase, EC 2.4.99.12
   CMP-3-deoxy-D-manno-octulosonate + 2,3,2'3'-Tetrakis(beta-hydroxymyristoyl)-D-glucosaminyl-1,6-beta-D-glucosamine 1,4'-bisphosphate -> CMP + H+ + KDO-lipid IV(A)  (cytosol)
   Genes: UM146_18320

23. 3-deoxy-D-manno-octulosonic acid transferase, EC 2.4.99.13
   CMP-3-deoxy-D-manno-octulosonate + KDO-lipid IV(A) -> CMP + H+ + KDO(2)-lipid IV(A)  (cytosol)
   Genes: UM146_18320

24. Endotoxin Synthesis (lauroyl transferase), EC 2.3.1.241
   Dodecanoyl-ACP (n-C12:0ACP) + KDO(2)-lipid IV(A) -> Acyl carrier protein + KDO(2)-lipid IV(A) with laurate  (cytosol)
   Genes: UM146_12060

25. UDP-N-acetylglucosamine acyltransferase, EC 2.3.1.129
   (R)-3-Hydroxytetradecanoyl-[acyl-carrier protein] + UDP-N-acetyl-D-glucosamine <-> Acyl carrier protein + UDP-3-O-(3-hydroxytetradecanoyl)-N-acetylglucosamine  (cytosol)
   Genes: UM146_11855 and UM146_23710

26. UDP-3-O-acetylglucosamine deacetylase, EC 3.5.1.108
   H2O + UDP-3-O-(3-hydroxytetradecanoyl)-N-acetylglucosamine -> Acetate + UDP-3-O-(3-hydroxytetradecanoyl)-D-glucosamine  (cytosol)
   Genes: lpxC [UM146_23265]

27. UDP-3-O-(3-hydroxymyristoyl)glucosamine acyltransferase, EC 2.3.1.191
   (R)-3-Hydroxytetradecanoyl-[acyl-carrier protein] + UDP-3-O-(3-hydroxytetradecanoyl)-D-glucosamine -> Acyl carrier protein + H+ + UDP-2,3-bis(3-hydroxytetradecanoyl)glucosamine  (cytosol)
   Genes: lpxD [UM146_23700]

28. Lipid A disaccaride synthase, EC 2.4.1.182
   2,3-Bis(3-hydroxytetradecanoyl)-beta-D-glucosaminyl 1-phosphate + UDP-2,3-bis(3-hydroxytetradecanoyl)glucosamine -> H+ + Lipid A Disaccharide + UDP  (cytosol)
   Genes: lpxB [UM146_23715]

29. Tetraacyldisaccharide 4'kinase, EC 2.7.1.130
   ATP + Lipid A Disaccharide -> ADP + H+ + 2,3,2'3'-Tetrakis(beta-hydroxymyristoyl)-D-glucosaminyl-1,6-beta-D-glucosamine 1,4'-bisphosphate  (cytosol)
   Genes: lpxK [UM146_12975]

30. UDP-sugar hydrolase, EC 3.6.1.54
   H2O + UDP-2,3-bis(3-hydroxytetradecanoyl)glucosamine -> 2 H+ + 2,3-Bis(3-hydroxytetradecanoyl)-beta-D-glucosaminyl 1-phosphate + UMP  (cytosol)
   Genes: UM146_14735

31. Endotoxin Synthesis (myristoyl transferase), EC 2.3.1.243
   KDO(2)-lipid IV(A) with laurate + Myristoyl-ACP (n-C14:0ACP) -> Acyl carrier protein + KDO(2)-lipid (A)  (cytosol)
   Genes: UM146_07875

32. Heptosyltransferase I (LPS core synthesis), EC 2.4
   ADP-L-glycero-D-manno-heptose + KDO(2)-lipid (A) -> ADP + H+ + Heptosyl-kdo2-lipidA  (cytosol)
   Genes: UM146_18265

33. Heptosyltransferase II (LPS core synthesis), EC 2
   ADP-L-glycero-D-manno-heptose + Heptosyl-kdo2-lipidA -> ADP + H+ + Heptosyl-heptosyl-kdo2-lipidA  (cytosol)
   Genes: UM146_18260

34. LPS heptose kinase I (LPS core synthesis)
   ATP + Heptosyl-heptosyl-kdo2-lipidA -> ADP + H+ + Phospho-heptosyl-heptosyl-kdo2-lipidA  (cytosol)
   Genes: UM146_18305

35. Heptosyltransferase III (LPS core synthesis)
   ADP-L-glycero-D-manno-heptose + Phospho-heptosyl-heptosyl-kdo2-lipidA -> ADP + H+ + Heptosyl-phospho-heptosyl-heptosyl-kdo2-lipidA  (cytosol)
   Genes: UM146_18315

36. Lipid A transport via ABC system (periplasm)
   ATP [cytosol] + H2O [cytosol] + KDO(2)-lipid (A) [cytosol] -> ADP [cytosol] + H+ [cytosol] + KDO(2)-lipid (A) [periplasm] + Phosphate [cytosol]
   Genes: UM146_12980

37. Lipid A transport via ABC system (periplasm to extracellular)
   ATP [cytosol] + H2O [cytosol] + KDO(2)-lipid (A) [periplasm] -> ADP [cytosol] + H+ [cytosol] + KDO(2)-lipid (A) [extracellular space] + Phosphate [cytosol]
   Genes: UM146_00380 and UM146_00375 and UM146_00385 and UM146_21565 and UM146_21570

38. Lipid A:hexadecanoate transferase (n-C16:0) (extracellular membrane)
   H+ + Hexadecanoate (n-C16:0) + KDO(2)-lipid (A) -> H2O + Hepta-acylated KDO(2)-lipid (A)  (extracellular space)
   Genes: pagP [UM146_14400]

39. Phosphoethanolamine transferase (c-C16:1)
   KDO(2)-lipid (A) + Phosphatidylethanolamine (dihexadec-9enoyl, n-C16:1) -> 1,2-Diacyl-sn-glycerol (dihexadec-9-enoyl, n-C16:1) + Phosphoethanolamine KDO(2)-lipid (A)  (periplasm)
   Genes: UM146_17900

40. Phosphoethanolamine lipid A transport via ABC system (periplasm to extracellular)
   ATP [cytosol] + Phosphoethanolamine KDO(2)-lipid (A) [periplasm] + H2O [cytosol] -> ADP [cytosol] + Phosphoethanolamine KDO(2)-lipid (A) [extracellular space] + H+ [cytosol] + Phosphate [cytosol]
   Genes: UM146_00380 and UM146_00375 and UM146_00385 and UM146_21565 and UM146_21570

41. Phosphoethanolamine transferase (c-C16:1)
   KDO(2)-lipid (A) + Phosphatidylethanolamine (dioctadec-11-enoyl, n-C18:1) -> 1,2-Diacyl-sn-glycerol (dioctadec-11-enoyl, n-C18:1) + Phosphoethanolamine KDO(2)-lipid (A)  (periplasm)
   Genes: UM146_17900

42. Endotoxin Synthesis (palmitoleoyl ACP)
   Cis-hexadec-9-enoyl-[acyl-carrier protein] (n-C16:1) + KDO(2)-lipid IV(A) -> Acyl carrier protein + KDO(2)-lipid IV(A) with palmitoleoyl  (cytosol)
   Genes: UM146_04710

43. Endotoxin Synthesis (myristoyl transferase)
   KDO(2)-lipid IV(A) with palmitoleoyl + Myristoyl-ACP (n-C14:0ACP) -> Acyl carrier protein + Cold adapted KDO(2)-lipid (A)  (cytosol)
   Genes: UM146_07875

44. Lipid (cold) A transport via ABC system (periplasm)
   ATP [cytosol] + H2O [cytosol] + Cold adapted KDO(2)-lipid (A) [cytosol] -> ADP [cytosol] + H+ [cytosol] + Cold adapted KDO(2)-lipid (A) [periplasm] + Phosphate [cytosol]
   Genes: UM146_12980

45. Cold lipid A transport via ABC system (periplasm to extracellular)
   ATP [cytosol] + H2O [cytosol] + Cold adapted KDO(2)-lipid (A) [periplasm] -> ADP [cytosol] + H+ [cytosol] + Cold adapted KDO(2)-lipid (A) [extracellular space] + Phosphate [cytosol]
   Genes: UM146_00380 and UM146_00375 and UM146_00385 and UM146_21565 and UM146_21570

46. O16 antigen (x4) core oligosaccharide lipid A transport via ABC system (periplasm to extracellular)
   ATP [cytosol] + H2O [cytosol] + (O16 antigen)x4 core oligosaccharide lipid A [periplasm] -> ADP [cytosol] + H+ [cytosol] + (O16 antigen)x4 core oligosaccharide lipid A [extracellular space] + Phosphate [cytosol]
   Genes: UM146_00380 and UM146_00375 and UM146_00385 and UM146_21565 and UM146_21570

47. Rhamanosyl-N-acetylglucosamyl-undecaprenyl diphosphate O-acetyltransferase (LPS O16 antigen biosynthesis)
   Acetyl-CoA + Rhamanosyl-N-acetylglucosamyl-undecaprenyl diphosphate -> O-acetyl-rhamanosyl-N-acetylglucosamyl-undecaprenyl diphosphate + Coenzyme A  (cytosol)
   Genes: wbbJ

48. Glucosyltransferase II (LPS O16 antigen biosynthesis)
   Galactofuranosyl-glucosyl-O-acetyl-rhamanosyl-N-acetylglucosamyl-undecaprenyl diphosphate + UDPglucose -> H+ + O16 antigen undecaprenyl diphosphate + UDP  (cytosol)

49. Sedoheptulose 7-phosphate isomerase, EC 5.3.1.28
   Sedoheptulose 7-phosphate -> D-Glycero-D-manno-heptose 7-phosphate  (cytosol)
   Genes: gmhA [UM146_16095]

50. D-glycero-D-manno-heptose 7-phosphate kinase
   ATP + D-Glycero-D-manno-heptose 7-phosphate -> ADP + D-Glycero-D-manno-heptose 1,7-bisphosphate + H+  (cytosol)
   Genes: UM146_01040

51. D-glycero-D-manno-heptose 1,7-bisphosphate phosphatase
   D-Glycero-D-manno-heptose 1,7-bisphosphate + H2O -> D-Glycero-D-manno-heptose 1-phosphate + Phosphate  (cytosol)
   Genes: UM146_23810

52. D-glycero-D-manno-hepose 1-phosphate adenyltransferase, EC 2.7.7.70
   ATP + D-Glycero-D-manno-heptose 1-phosphate + H+ -> ADP-D-glycero-D-manno-heptose + Diphosphate  (cytosol)
   Genes: UM146_01040

53. ADP-D-glycero-D-manno-heptose epimerase, EC 5.1.3.20
   ADP-D-glycero-D-manno-heptose -> ADP-L-glycero-D-manno-heptose  (cytosol)
   Genes: rfaD [UM146_18255]

54. UDP-glucuronate C-4'' decarboxylase, EC 1.1.1.305
   Nicotinamide adenine dinucleotide + UDP-D-glucuronate -> CO2 + Nicotinamide adenine dinucleotide - reduced + UDP-4-keto-pyranose  (cytosol)
   Genes: UM146_05525

55. UDP-4''-ketopentose:UDP-4-amino-4-deoxy-L-arabinose aminotransferase, EC 2.6.1.87
   L-Glutamate + UDP-4-keto-pyranose <-> 2-Oxoglutarate + Uridine 5''-diphospho-{beta}-4-deoxy-4-amino-L-arabinose  (cytosol)
   Genes: UM146_05535

56. UDP-L-Ara4N formyltransferase, EC 2.1.2.13
   10-Formyltetrahydrofolate + Uridine 5''-diphospho-{beta}-4-deoxy-4-amino-L-arabinose -> H+ + 5,6,7,8-Tetrahydrofolate + Uridine 5''-diphospho-{beta}-4-deoxy-4-formamido-L-arabinose  (cytosol)
   Genes: UM146_05525